Representation of the proposed cellular pathways involved in the acetylcholine (ACh)-induced proliferation of human tendon cells
Human tenocytes are stimulated to proliferate by acetylcholine through an EGFR signalling pathway. Gloria Fong, et al. Cell Tissue Res. 2013 Mar;351(3):465-475. PMC3582816, Fig. 10

Representation of the proposed cellular pathways involved in the acetylcholine (ACh)-induced proliferation of human tendon cells. ACh stimulates membrane-bound muscarinic ACh receptors (mAChR) that in turn activate matrix metalloproteinases (MMP) to cleave a cell-surface-associated epidermal growth factor receptor ligand (EGFR ligand). The ligand then binds to EGFR, which in turn increases cell proliferation through the phosphorylation of the mitogen-activated protein kinases, extracellular-signal-regulated kinases 1 and 2 (ERK1/2). The results of the present study identify a potential role for each of these steps (see Figs. , ). Artwork by G. Andersson

Candidate Homo sapiens genes, from OCR of the figure and alias matching: FGFR3, EGF, MMP15, MMP8, MMP14, EREG, MMP2, EPGN, MMP16, MMP7, MMP3, MAPK1, EGFR, MMP19, MMP1, MMP24, TGFA, MMP17, HBEGF, MMP9, MMP13, MMP10, MAPK3, MMP21, AREG, BTC, MMP28, MMP11, MMP12, MMP27, MMP25, MMP23B, MMP20
